Biosynthesis of Thatisin in Lysobacter antibioticus

Organism: Lysobacter antibioticus (NCBI taxon 84531)
Biosynthetic class: ribosomal, RiPP (RiPP type Graspetide; Leader peptide : MSKQDVYSNNALPQDEAARPLARIAARELSLDEIAAISGG; Core peptide: KGDTTHATGPNGDDPGDPDFL)
Locus: CP011129.1, positions 910426-914716. Evidence linking the locus to the compound: Enzymatic assays
Annotation: completeness unknown, quality questionable, entry retired (validation failed).

Compounds
- Thatisin: C89H127N25O34, 2089.8977 Da; class Macrocyclic; moieties Two macrolactones; SMILES CC(C)C[C@H](NC(=O)[C@H](CC1=CC=CC=C1)NC(=O)[C@H](CC(=O)O)NC(=O)[C@@H]1CCCN1C(=O)[C@@H]1CC(=O)O[C@H](C)[C@@H]2NC(=O)[C@H](C)NC(=O)[C@H](CC3=CN=C[NH]3)NC(=O)[C@@H](NC(=O)[C@@H](NC(=O)[C@H](CC(=O)O)NC(=O)CNC(=O)[C@@H](N)CCCCN)[C@@H](C)O)[C@@H](C)OC(=O)C[C@H](NC(=O)CNC(=O)[C@H](CC(N)=O)NC(=O)[C@@H]3CCCN3C(=O)CNC2=O)C(=O)N[C@@H](CC(=O)O)C(=O)N2CCC[C@H]2C(=O)NCC(=O)N1)C(=O)O; bioactivity: other, anti-Gram-negative, anti-Gram-positive; structure evidence: NMR [doi:10.1021/acschembio.1c00672]; Mass spectrometry [doi:10.1021/acschembio.1c00672]; MS/MS [doi:10.1021/acschembio.1c00672]; Chemical derivatisation [doi:10.1021/acschembio.1c00672]; database ids npatlas:NPA033344

Genes, in cluster order
- LA76x_0762 (ALN78923.1; 373 aa, - strand): hypothetical protein
- LA76x_0763 (ALN78924.1; 61 aa, - strand): hypothetical protein
- LA76x_0764 (ALN78925.1; 717 aa, - strand): ABC transporter family protein. predicted role: transport; domains Peptidase_C39
- LA76x_0765 (ALN78926.1; 195 aa, - strand): aBC antibiotic efflux pump, membrane fusion protein, HlyD subfamily
- ThtB (GLA29479_3931): Graspetide synthetase
- ThtA (GLA29479_3932): Thatisin precursor

References: PMID 34766760, doi:10.1021/acschembio.1c00672